# Adm
Organism: Mus musculus
Protein name: Pro-adrenomedullin

Receptors in cell-cell communication lists:
Calcrl (Calcitonin gene-related peptide type 1 receptor): listed by Baccin 2020, Cain 2020, ConnectomeDB2025, LIANA mouse consensus, NicheNet v1, OmniPath ligrecextra, Skelly 2018, Yuzwa 2016; inferred from the human pair; stimulation; secreted ligand; curators' verdict: incorrect; PMID 7592696, 9620797, 10347248, 11693189, 32296767
Ramp2 (Receptor activity-modifying protein 2): listed by Baccin 2020, Cain 2020, ConnectomeDB2025, Ding 2016, LIANA mouse consensus, NicheNet v1, OmniPath ligrecextra, Skelly 2018; inferred from the human pair; stimulation; secreted ligand; curators' verdict: incorrect; PMID 10342881, 12565884, 15692146, 30139742, 9620797, 32296767, 11693189
Calcr (Calcitonin receptor): listed by Baccin 2020, Cain 2020, ConnectomeDB2025, LIANA mouse consensus, NicheNet v1, OmniPath ligrecextra, Skelly 2018; inferred from the human pair; stimulation; secreted ligand; curators' verdict: not expressed; PMID 12565884, 10781016, 15692146
Ramp1 (Receptor activity-modifying protein 1): listed by ConnectomeDB2025, Ding 2016, LIANA mouse consensus, NicheNet v1; inferred from the human pair; predicted; PMID 30139742
Ramp3 (Receptor activity-modifying protein 3): listed by ConnectomeDB2025, LIANA mouse consensus, NicheNet v1, OmniPath ligrecextra; inferred from the human pair; predicted; stimulation; PMID 12565884, 14712479, 15692146, 27013657, 30139742, 10347248, 27391260, 32296767, 11693189
Adrb2 (Beta-2 adrenergic receptor): listed by LIANA mouse consensus, NicheNet v1, OmniPath ligrecextra; predicted; PMID 32196115
Adrb3 (Beta-3 adrenergic receptor): listed by LIANA mouse consensus, NicheNet v1, OmniPath ligrecextra; predicted; PMID 32196115
Gpr182: listed by Baccin 2020, LIANA mouse consensus, NicheNet v1; secreted ligand; curators' verdict: incorrect; PMID 7592696
Gpr20 (G protein-coupled receptor 20): listed by LIANA mouse consensus, NicheNet v1, OmniPath ligrecextra; predicted; PMID 32196115
Mrgprb1 (Mas-related G protein-coupled receptor member B1): listed by Baccin 2020, LIANA mouse consensus, NicheNet v1; secreted ligand; curators' verdict: not expressed
Mrgprx2 (Mas-related G protein-coupled receptor member X2): listed by Cain 2020, LIANA mouse consensus, OmniPath ligrecextra; stimulation; PMID 16111673, 34789875, 15823563
Pth1r (Parathyroid hormone/parathyroid hormone-related peptide receptor): listed by LIANA mouse consensus, NicheNet v1, OmniPath ligrecextra; predicted; PMID 32196115
Tshr (Thyrotropin receptor): listed by LIANA mouse consensus, NicheNet v1, OmniPath ligrecextra; predicted; PMID 32196115
Vipr1 (Vasoactive intestinal polypeptide receptor 1): listed by LIANA mouse consensus, NicheNet v1, OmniPath ligrecextra; predicted; PMID 32196115
Ackr5 (Atypical chemokine receptor 5): listed by Cain 2020, Skelly 2018
Adcyap1r1 (Pituitary adenylate cyclase-activating polypeptide type I receptor): listed by LIANA mouse consensus, NicheNet v1; predicted
Gpr84 (G protein-coupled receptor 84): listed by LIANA mouse consensus, NicheNet v1; predicted
A0A0R4J100: listed by OmniPath ligrecextra; PMID 32196115
A0A0R4J1Z0: listed by OmniPath ligrecextra; stimulation; PMID 16111673, 34789875, 15823563
A0A140T8U8: listed by OmniPath ligrecextra; stimulation; PMID 16111673, 34789875, 15823563
Ackr3 (Atypical chemokine receptor 3): listed by LIANA mouse consensus
Adora2a (Adenosine receptor A2a): listed by NicheNet v1; predicted
Adora2b (Adenosine receptor A2b): listed by NicheNet v1; predicted
Adrb1 (Beta-1 adrenergic receptor): listed by NicheNet v1; predicted
Avpr2 (Vasopressin V2 receptor): listed by NicheNet v1; predicted
Calcr+Ramp1: listed by CellChatDB v2; ADM signalling; secreted signaling; PMID 33462236
Calcr+Ramp2: listed by CellChatDB v2; ADM signalling; secreted signaling; PMID 33462236
Calcr+Ramp3: listed by CellChatDB v2; ADM signalling; secreted signaling; PMID 33462236
Calcrl+Ramp2: listed by Baccin 2020; secreted ligand; curators' verdict: correct; PMID 10342881
Crcp (DNA-directed RNA polymerase III subunit RPC9): listed by Ding 2016
Crhr1 (Corticotropin-releasing hormone receptor 1): listed by NicheNet v1; predicted
Crhr2 (Corticotropin-releasing hormone receptor 2): listed by NicheNet v1; predicted
Dclk3 (Serine/threonine-protein kinase DCLK3): listed by LIANA mouse consensus
Drd1 (Dopamine receptor D1): listed by NicheNet v1; predicted
Drd5 (Dopamine receptor D5): listed by NicheNet v1; predicted
E9QNZ7: listed by OmniPath ligrecextra; stimulation; PMID 16111673, 34789875, 15823563
Fshr (Follicle-stimulating hormone receptor): listed by NicheNet v1; predicted
G3UW97: listed by OmniPath ligrecextra; stimulation; PMID 16111673, 34789875, 15823563
G3X9R9: listed by OmniPath ligrecextra; stimulation; PMID 7592696
Gcgr (Glucagon receptor): listed by NicheNet v1; predicted
Ghrhr (Growth hormone-releasing hormone receptor): listed by NicheNet v1; predicted
Gipr (Gastric inhibitory polypeptide receptor): listed by NicheNet v1; predicted
Glp1r (Glucagon-like peptide 1 receptor): listed by NicheNet v1; predicted
Glp2r (Glucagon-like peptide 2 receptor): listed by NicheNet v1; predicted
Gpbar1 (G protein-coupled bile acid receptor 1): listed by NicheNet v1; predicted
Gpr15 (G protein-coupled receptor 15): listed by NicheNet v1; predicted
Gpr150 (Probable G protein-coupled receptor 150): listed by NicheNet v1; predicted
Gpr176 (G protein-coupled receptor 176): listed by NicheNet v1; predicted
Gpr25 (C-X-C chemokine receptor GPR25): listed by NicheNet v1; predicted
Gpr27 (Probable G protein-coupled receptor 27): listed by NicheNet v1; predicted
Gpr45 (Protein carrier GPR45): listed by NicheNet v1; predicted
Gpr83 (G protein-coupled receptor 83): listed by NicheNet v1; predicted
H3BKL3: listed by OmniPath ligrecextra; stimulation; PMID 16111673, 34789875, 15823563
Hrh2 (Histamine H2 receptor): listed by NicheNet v1; predicted
Htr4 (5-hydroxytryptamine receptor 4): listed by NicheNet v1; predicted
Htr6 (5-hydroxytryptamine receptor 6): listed by NicheNet v1; predicted
Htr7 (5-hydroxytryptamine receptor 7): listed by NicheNet v1; predicted
Lhcgr (Lutropin-choriogonadotropic hormone receptor): listed by NicheNet v1; predicted
Mc1r (Melanocyte-stimulating hormone receptor): listed by NicheNet v1; predicted
Mc2r (Adrenocorticotropic hormone receptor): listed by NicheNet v1; predicted
Mc3r (Melanocortin receptor 3): listed by NicheNet v1; predicted
Mc4r (Melanocortin receptor 4): listed by NicheNet v1; predicted
Mc5r (Melanocortin receptor 5): listed by NicheNet v1; predicted
Mrgpra1 (Mas-related G protein-coupled receptor member A1): listed by ConnectomeDB2025; inferred from the human pair; PMID 15823563, 16111673
Mrgpra4 (Mas-related G protein-coupled receptor member A4): listed by OmniPath ligrecextra; stimulation; PMID 16111673, 34789875, 15823563
Mrgpra6 (Mas-related G protein-coupled receptor member A6): listed by OmniPath ligrecextra; stimulation; PMID 16111673, 34789875, 15823563
Mrgprx1 (Mas-related G protein-coupled receptor member X1): listed by OmniPath ligrecextra; stimulation; PMID 16111673, 34789875, 15823563
Npsr1 (Neuropeptide S receptor): listed by NicheNet v1; predicted
Ptgdr (Prostaglandin D2 receptor): listed by NicheNet v1; predicted
Ptger2 (Prostaglandin E2 receptor EP2 subtype): listed by NicheNet v1; predicted
Ptger4 (Prostaglandin E2 receptor EP4 subtype): listed by NicheNet v1; predicted
Ptgir (Prostacyclin receptor): listed by NicheNet v1; predicted
Pth2r (Parathyroid hormone 2 receptor): listed by NicheNet v1; predicted
Rxfp1 (Relaxin receptor 1): listed by NicheNet v1; predicted
Rxfp2 (Relaxin receptor 2): listed by NicheNet v1; predicted
Sctr (Secretin receptor): listed by NicheNet v1; predicted
Taar1 (Trace amine-associated receptor 1): listed by NicheNet v1; predicted
Vipr2 (Vasoactive intestinal polypeptide receptor 2): listed by NicheNet v1; predicted